Ortholog: lymphocyte-activation gene 3 protein
KEGG ortholog K06565
Symbol: LAG3, CD223

Functional classification
* KEGG Orthology (KO) > Brite Hierarchies > Protein families: signaling and cellular processes > CD molecules
* CD molecules > Proteins

Genes in model organisms
* Homo sapiens (human): LAG3
* Mus musculus (house mouse): Lag3
* Rattus norvegicus (rat): Lag3

References
* Baixeras E et al. Characterization of the lymphocyte activation gene 3-encoded protein. A new ligand for human leukocyte antigen class II antigens. J Exp Med 176:327-37 (1992) PMID:1380059
